Phloem, tissue not stated
Oryza sativa, GreenCells

Tissue: tissue not stated

Published markers (19):
- LOC_Os07g34720: -; PCMDB
- LOC_Os06g41090: OsFTIP1; https://doi.org/10.1016/j.jgg.2021.06.028
- LOC_Os02g06670: -; PCMDB
- LOC_Os09g28510: -; PCMDB
- LOC_Os12g06280: -; PCMDB
- LOC_Os05g04000: -; PCMDB
- LOC9268037 (protein CYSTEINE-RICH TRANSMEMBRANE MODULE 11): -; PCMDB
- LOC_Os06g33200: -; PCMDB
- LOC_Os02g37070: -; PCMDB
- LOC_Os02g53320: -; PCMDB
- LOC_Os05g03934: -; PCMDB
- LOC_Os04g52530: -; PCMDB
- LOC_Os01g59530: -; PCMDB
- LOC_Os08g04400: -; PCMDB
- LOC_Os01g14960: -; PCMDB
- LOC_Os02g03960: -; PCMDB
- LOC_Os07g39810: -; PCMDB
- LOC_Os05g34980: -; PCMDB
- LOC_Os03g56782: -; PCMDB
